RRP40 (SGD:S000005502)
GO-CAM causal activity model. Organism: Saccharomyces cerevisiae S288C.

Annotated activities:
- RRP40 has RNA binding [direct assay: PMID 17391830]
- RRP40 has manganese ion binding [direct assay: PMID 17159918]
- RRP40 acts in nuclear polyadenylation-dependent rRNA catabolic process [mutant phenotype: PMID 10465791]
- RRP40 acts in TRAMP-dependent tRNA surveillance pathway [direct assay: PMID 17643380]
- RRP40 acts in exonucleolytic trimming to generate mature 3'-end of 5.8S rRNA from tricistronic rRNA transcript (SSU-rRNA, 5.8S rRNA, LSU-rRNA) [mutant phenotype: PMID 10465791]
Other statements:
- RRP40 (part of cytoplasmic exosome (RNase complex)) [direct assay: PMID 10465791]
- RRP40 (part of nuclear exosome (RNase complex)) [direct assay: PMID 19046973]
- cytoplasmic exosome (RNase complex)
- exonucleolytic trimming to generate mature 3'-end of 5.8S rRNA from tricistronic rRNA transcript (SSU-rRNA, 5.8S rRNA, LSU-rRNA)
- nuclear exosome (RNase complex)